# GMEB2, glucocorticoid modulatory element binding protein 2 (Homo sapiens)

Lipid-related gene in the LIPID MAPS Proteome Database (LMP003902). Gene ID 26205. UniProt Q9UKD1.

Synonyms: P79PIF; PIF79
Alternate names: glucocorticoid modulatory element-binding protein 2; GMEB-2; PIF p79; DNA-binding protein p79PIF; parvovirus initiation factor p79; parvovirus initiation factor, p79
Map Location: 20q13.33
Summary: This gene is a member of KDWK gene family. The product of this gene associates with GMEB1 protein, and the complex is essential for parvovirus DNA replication. Study of rat homolog implicates the role of this gene in modulation of transactivation by the glucocorticoid receptor bound to glucocorticoid response elements. This gene appears to use multiple polyadenylation sites. [provided by RefSeq, Jul 2008]
Function: Trans-acting factor that binds to glucocorticoid modulatory elements (GME) present in the TAT (tyrosine aminotransferase) promoter and increases sensitivity to low concentrations of glucocorticoids. Binds also to the transferrin receptor promoter. Essential auxiliary factor for the replication of parvoviruses.
Similarity: Contains 1 SAND domain. {ECO
Subcellular Location: Nucleus. Cytoplasm. Note=May be also cytoplasmic.
Subunit: Homodimer, and heterodimer of GMEB1 and GMEB2. GMEB1 and GMEB2 form the parvovirus initiator complex (PIF). Interacts with the glucocorticoid receptor (NR3C1). May interact with CREB- binding protein (CBP).
Tissue Specificity: Expressed in peripheral blood lymphocytes and fetal liver. Expressed preferentially in reproductive and/or developmentally important cells, such as testis, placenta, bone marrow and fetal tissues.
GO function: DNA binding (IEA); metal ion binding (IEA); transcription coactivator activity (IEA)
GO process: regulation of transcription, DNA-templated (IEA); transcription from RNA polymerase II promoter (TAS)
GO component: cytoplasm (IDA); nucleus (IDA)
Domains: Glucocorticoid modulatory element-binding protein 1/2; SAND domain; SAND domain-like